COL2A1
Organism: Homo sapiens
Protein name: Collagen alpha-1(II) chain

Ligands in cell-cell communication lists:
1. MATN1 (Matrilin-1): listed by Cellinker (via LIANA)